Simplified representation of molecular mechanism involved in insulin signaling pathway that regulates glucose transporter (GLUT4) translocation to cell membrane
A steady state analysis indicates that negative feedback regulation of PTP1B by Akt elicits bistability in insulin-stimulated GLUT4 translocation. Lopamudra Giri, et al. Theor Biol Med Model. 2004;1:2-2. PMC516236, Figure 1

Simplified representation of molecular mechanism involved in insulin signaling pathway that regulates glucose transporter (GLUT4) translocation to cell membrane. Some of the details like, other isoforms of insulin receptor substrate and multiphosphorylation of insulin receptor substrate are not shown here. Nomenclature: GLUT4: Glucose-transporter isoform 4; IRS-1: Insulin receptor substrate-1; PI3K: Phosphatidylinositol-3-kinase; PI (3, 4, 5) P3: Phosphatidylinositol (PI)-3, 4, 5-tiphosphate; PDK1: phosphosinsositide-dependent kinase 1; Akt: Protein kinase Akt or protein kinase B (PKB); PKC: Protein kinase C-ς; PTP1B: Protein tyrosine phosphatase 1B; PTEN: 3' lipid phosphatase; SHIP2: 5' lipid phosphatase; Detailed description of signaling events are given in the methods section. Letter 'P' indicates phosphorylated species.

Automatic matches of the figure's words to Homo sapiens gene names (unchecked): IRS1, PI3, PTEN, PDK1
